FSAF1 (chromosome 1 open reading frame 131)
Signalling relations curated in SPIKE. Organism: Homo sapiens.

- Upstream: ATM regulates (effect not stated) FSAF1 by phosphorylation [Matsuoka 2007, PMID 17525332]